cryptolepine
Homo sapiens, Comparative Toxicogenomics Database, MeSH C024015

Cryptolepine results in decreased expression of mRNA:
- BIRC3, BUB1, BUB1B, CCNA2, CCNB1, CDC25C, CDC34, CDC45, CDC6, CDKN3, CENPF, MCM2, MCM6, MCM7, MCM8, MYT1, NEK2, TTK (PMID 16120219)

Cryptolepine results in increased expression of mRNA:
- BAX, CCND1, CDKN1A, GDF15, MDM2 (PMID 16120219)

Cryptolepine results in increased expression of protein:
- BAX, CDKN1A, MDM2, TP53 (PMID 16120219)

Cryptolepine results in decreased expression of protein:
- CCNA2, CCNB1 (PMID 16120219)

Cryptolepine results in increased activity of protein:
- TP53 (PMID 16120219)
